# HSD17B1
Organism: Homo sapiens
Protein name: 17-beta-hydroxysteroid dehydrogenase type 1

Receptors in cell-cell communication lists:
GPER1 (G protein-coupled estrogen receptor 1): listed by OmniPath ligrecextra, Pavlicev 2017
ESR1 (Estrogen receptor): listed by OmniPath ligrecextra
ESR2 (Estrogen receptor beta): listed by OmniPath ligrecextra
NR1I2 (Nuclear receptor subfamily 1 group I member 2): listed by OmniPath ligrecextra